Organism: Platanus orientalis (Oriental plane-tree)

Sub-pathway: D-glyceraldehyde 3-phosphate from glycerone phosphate
Step 1 of 1: Triosephosphate isomerase, UniProt P85814, EC 5.3.1.1
  D-glyceraldehyde 3-phosphate = dihydroxyacetone phosphate [RHEA:18585]
  Evidence for the pathway: by similarity

Pathway: glycolysis (carbohydrate degradation) in Platanus orientalis (Oriental plane-tree).
